A drug

Properties
- Formula: C6464H9970N1702O2050S44
- Exact mass: 145645.5936
- Mol weight: 145735.44
- Type: Peptide Monoclonal antibody
- Sequence: (Heavy chain) QVQLVQSGAE VKKPGSSVKV SCKASGGRFT NYAILWVRQA PGQGLQWLGG IIPIFDETDH AQDFQDRLTI TVDESMTTAY MELSSLRPED TAIYYCATGS NSYYGLYWGQ GTLVTVSSAS TKGPSVFPLA PCSRSTSEST AALGCLVKDY FPEPVTVSWN SGALTSGVHT FPAVLQSSGL YSLSSVVTVP SSSLGTKTYT CNVDHKPSNT KVDKRVESKY GPPCPSCPAP EFLGGPSVFL FPPKPKDTLM ISRTPEVTCV VVDVSQEDPE VQFNWYVDGV EVHNAKTKPR EEQFNSTYRV VSVLTVLHQD WLNGKEYKCK VSNKGLPSSI EKTISKAKGQ PREPQVYTLP PSQEEMTKNQ VSLTCLVKGF YPSDIAVEWE SNGQPENNYK TTPPVLDSDG SFFLYSRLTV DKSRWQEGNV FSCSVMHEAL HNHYTQKSLS LSLGK (Light chain) DIVMTQSPDS LAVSLGERAT INCKSSQSVL YSSNNKNYLA WYQQKPGQPP KLLIYWASTR ESGVPDRFSG SGSGTDFTLT ISSLQAEDVA VYYCQQYYST PSTFGQGTKV EIKRTVAAPS VFIFPPSDEQ LKSGTASVVC LLNNFYPREA KVQWKVDNAL QSGNSQESVT EQDSKDSTYS LSSTLTLSKA DYEKHKVYAC EVTHQGLSSP VTKSFNRGEC (Disulfide birdge: H22-H96, H132-L220, H145-H201, H224-H'224, H227-H'227, H259-H319, H365-H423, H'22-H'96, H'132-L'220, H'145-H'201, H'259-H'319, H'365-H'423, L23-L94, L140-L200, L'23-L'94, L'140-L'200)

Efficacy
- Anti-inflammatory disease, Anti-IL1A antibody

Targets
- IL1A

Pathways of the targets
- MAPK signaling pathway (hsa04010)
- Cytokine-cytokine receptor interaction (hsa04060)

Name of this drug: Vilamakitug (USAN)
KEGG drug D12350

Classification
- Target-based classification of drugs > Signaling molecules and receptors > Cytokines > Interleukins > IL1A

Comment
- Treatment of inflammatory diseases

Cross-references
- CAS: 2458202-06-5
- PubChem: 497620763
